# Methyldopa and hydrochlorothiazide
KEGG drug D10267
Also called: Methyldopa and hydrochlorothiazide (TN)

Properties
  Component: (Methyldopa hydrate | Methyldopa), Hydrochlorothiazide

Efficacy
  Antihypertensive

Diseases
  Hypertension

Classification
  Anatomical Therapeutic Chemical (ATC) classification > C CARDIOVASCULAR SYSTEM > C02 ANTIHYPERTENSIVES > C02L ANTIHYPERTENSIVES AND DIURETICS IN COMBINATION > C02LB Methyldopa and diuretics in combination > C02LB01 Methyldopa (levorotatory) and diuretics
  USP drug classification > Cardiovascular Agents > Cardiovascular Agents, Combinations > Hydrochlorothiazide/ Methyldopa

Comment
  ATC code: C02LB01

Cross-references
  PubChem: 163312298
